Text mining of the figure suggests these Homo sapiens genes: SOD1, SOD2, SOD3, GPX1, GPX2, GPX3, GPX4, GPX5, GPX6, GPX7, GPX8, DECR1, CYBA, CYBB, DUOX1, DUOX2, NCF1, NCF2, NCF4, NOX1, NOX3, NOX4, NOX5, RAC1, NAA10, GABPA, NFE2L2, HMOX1, NQO1

Caption: Mechanism of quercetin-induced Nrf2 activation and enhanced antioxidant defenses. This figure illustrates how quercetin interacts with nicotinamide adenine dinucleotide phosphate (NADPH) oxidase, resulting in an increase in reactive oxygen species (ROS). The elevated ROS levels activate the nuclear factor erythroid 2-related factor 2 (Nrf2) pathway, which subsequently promotes the expression of antioxidant genes, such as superoxide dismutase (SOD) and glutathione peroxidase (GPx). As a result, the antioxidant response is potentiated, reducing oxidative stress and protecting cells from damage
Paper: Quercetin as a therapeutic agent for acute pancreatitis: a comprehensive review of antioxidant, anti-inflammatory, and immunomodulatory mechanisms. Zeyi Jiang, et al. Front Pharmacol. 2025;16(NA). PMC12066262, F2
Pathway figure: Quercetin-induced Nrf2 activation and enhanced antioxidant defenses
